A drug group

Name of this drug group: Mocetinostat
KEGG drug group DG01404

## Members
* D09641  Mocetinostat (USAN/INN)
* D09357  Mocetinostat dihydrobromide (USAN)
